4-tert-octylphenol
Gasterosteus aculeatus, Comparative Toxicogenomics Database, MeSH C105260

4-tert-octylphenol results in increased activity of protein:
- ESR1 (PMID 24689804)
